Relations of Homo sapiens TSPAN3 in Comparative Toxicogenomics Database, through Pathway Commons
This database curates links between chemicals and genes. Its gene-to-gene pairs are inferred by rule, often only because both genes are linked to the same chemical, so the cited papers may not show a direct effect.

TSPAN3 has its expression controlled by INS [PMID 28628672].
TSPAN3 is affected by 3-isobutyl-1-methyl-7H-xanthine [PMID 28628672]; Arsenic Trioxide [PMID 20458559]; CGP 52608 [PMID 28238834]; Cuprizon [PMID 34122009]; N(alpha)-methyl-L-tryptophan [PMID 31054353]; Resveratrol [PMID 23557933]; acetylsalicylic acid [PMID 15928584]; antimycin A [PMID 33512557]; azoxystrobin [PMID 33512557]; benzatropine [PMID 34122009]; benzo[a]pyrene [PMID 27901495]; bisphenol A [PMID 28628672, 33376534]; cisplatin [PMID 27594783]; clozapine [PMID 34122009, 36482696]; copper(II) sulfate [PMID 19549813]; crocidolite asbestos [PMID 29523930]; cyclosporin A [PMID 25562108]; dexamethasone [PMID 28628672]; doxorubicin [PMID 29803840]; fenpyroximate [PMID 33512557]; indometacin [PMID 28628672]; menadione [PMID 20044591]; nickel atom [PMID 24768652]; paracetamol [PMID 22230336, 26690555]; paraquat [PMID 34097952].
TSPAN3 is affected by picoxystrobin [PMID 33512557]; quercetin [PMID 15309432, 35688186]; rotenone [PMID 33512557]; sarin [PMID 19522546]; tert-butyl hydroperoxide [PMID 15336504]; troglitazone [PMID 19140230]; valproic acid [PMID 25979313].
TSPAN3 is in a complex with RORA.